Pathway figure: TGFB/SMAD–mediated induction of NPSC quiescence enhances oxidative stress resilience and supports disc repair
Paper: TGF-β/SMAD signaling maintains nucleus pulposus stem cell quiescence to protect against oxidative injury in intervertebral disc degeneration. Qi Chen, et al. Stem Cell Res Ther. 2026;17(NA). PMC13202765, F9
Automatic matches of the figure's words to Homo sapiens gene names (unchecked): SMAD4, SMAD2, SMAD3, PCNA, SOD2, ATP5IF1, BAX

Caption: TGF-β/SMAD–mediated induction of NPSC quiescence enhances oxidative stress resilience and supports disc repair. Schematic representation of the TGF-β/SMAD signaling cascade regulating quiescence in NPSCs. Upon ligand binding, TGF-β receptor type I/II activation induces phosphorylation of Smad2/3, which complexes with Smad4 and translocates into the nucleus to regulate downstream transcription. This pathway establishes a reversible quiescent state, metabolic down-shifting, and suppression of mitochondrial apoptotic signaling. Functionally, quiescent NPSCs exhibit stress adaptation, preservation of reparative competence, and improved long-term survival under degenerative disc conditions. This mechanism provides a controllable, non-genetic strategy to enhance stem cell resilience and supports the translational potential of quiescence-based interventions for intervertebral disc degeneration
